HTR7 (Homo sapiens): relations recorded in Comparative Toxicogenomics Database
Gene-to-gene relations here were derived automatically, often by joining two papers through a shared chemical. They need not mean that one gene acts on the other.

HTR7 catalyses a step that precedes the step catalysed by CGA [PMID 10720076, 14578406, 19509219, 23071612]; CGB3 [PMID 10720076, 14578406, 19509219, 19541795]; CGB5 [PMID 10720076, 14578406, 19509219, 19541795]; CGB8 [PMID 10720076, 14578406, 19509219, 19541795]; LHB [PMID 10720076, 14578406, 19509219, 23071612].
HTR7 changes the state of ARRB2 [PMID 10720076, 14578406, 19509219, 25191754]; CARM1 [PMID 10720076, 14578406, 19509219, 20360387]; CXCL8 [PMID 15802305]; DISC1 [PMID 10720076, 14578406, 16293762, 19509219]; ESR1 [PMID 10720076, 14578406, 19509219, 20360387]; GLP1R [PMID 10720076, 14578406, 19509219, 25191754]; GRK2 [PMID 10720076, 14578406, 19509219, 25191754]; HRH2 [PMID 10720076, 14578406, 19509219]; IL12B [PMID 15802305]; IL1B [PMID 15802305]; IL6 [PMID 15802305]; INHBA [PMID 10720076, 14578406, 19509219, 20074812]; PDE4B [PMID 10720076, 14578406, 16293762, 19509219]; PRL [PMID 10720076, 14578406, 19509219, 20074812]; PTK2 [PMID 10720076, 12826277, 14578406, 19509219]; RAP1B [PMID 10720076, 14578406, 19509219, 21693435]; TFF1 [PMID 10720076, 14578406, 19509219, 20360387]; TNF [PMID 15802305].
HTR7 controls production of 3',5'-cyclic AMP [PMID 10720076, 14578406, 19509219].
HTR7 has its expression controlled by TGFB1 [PMID 30165855].
HTR7 has its state changed by ABCB1 [PMID 17541883, 18708991, 18996971, 19509219, 20563569, 20827463 and 2 more]; CAT [PMID 11435997]; CYP2D6 [PMID 10639689, 15089809, 17541883, 18708991, 18996971, 19509219 and 5 more]; CYP3A5 [PMID 18996971, 19509219, 20332423, 20827463]; HTR1D [PMID 17203304]; ITGB3 [PMID 16724005, 17203304]; MAOA [PMID 18405062]; PARP1 [PMID 21990073]; SLC6A4 [PMID 17203304]; TPH1 [PMID 17203304, 18405062].
HTR7 is affected by 17beta-estradiol [PMID 30165855]; 5-carboxamidotryptamine; 5-fluorouracil [PMID 16584549]; 5-methoxytryptamine; 8-OH-DPAT; Mercury [PMID 16823088]; N(alpha)-methyl-L-tryptophan [PMID 31054353]; Zinc deficiency [PMID 18356318]; aflatoxin B1 [PMID 27153756]; all-trans-retinoic acid [PMID 23724009]; benzo[a]pyrene [PMID 27901495]; bisphenol A [PMID 31601247]; bromocriptine; clozapine [PMID 20827463]; copper(II) sulfate [PMID 19549813]; cyproheptadine [PMID 20827463]; dioxygen [PMID 24236059]; ketanserin; levonorgestrel [PMID 19074003]; lisuride; lurasidone hydrochloride; mesulergine [PMID 20827463]; metergoline; methiothepin; mianserin [PMID 20827463].
HTR7 is affected by mono(2-ethylhexyl) phthalate [PMID 36695872]; nickel sulfate [PMID 22714537]; paliperidone palmitate; risperidone; ritanserin; rotenone [PMID 29955902]; serotonin; silicon dioxide [PMID 25895662]; sodium arsenite [PMID 28595984, 34032870]; spiperone; tamoxifen [PMID 15590111]; testosterone undecanoate [PMID 19074003]; vortioxetine.